Enzyme: sphingolipid 4-desaturase
EC 1.14.19.17
Class: Oxidoreductases > Acting on paired donors, with incorporation or reduction of molecular oxygen > With oxidation of a pair of donors resulting in the reduction of O2 to two molecules of water
Systematic name: dihydroceramide,ferrocytochrome b5:oxygen oxidoreductase (4,5-dehydrogenating)
Also called: dehydroceramide desaturase

[Reaction]
- a dihydroceramide + 2 ferrocytochrome b5 + O2 + 2 H+ = a (4E)-sphing-4-enine ceramide + 2 ferricytochrome b5 + 2 H2O

[Reactions in KEGG]
- Dihydroceramide + 2 Ferrocytochrome b5 + Oxygen + 2 H+ <=> N-Acylsphingosine + 2 Ferricytochrome b5 + 2 H2O (R06519)

[Substrates]
- dihydroceramide; ferrocytochrome b5; O2; H+

[Products]
- (4E)-sphing-4-enine ceramide; ferricytochrome b5; H2O

[Pathways]
- Sphingolipid metabolism (map00600)
- Metabolic pathways (map01100)

[Comment]
- The enzyme, which has been characterized from plants, fungi, and mammals, generates a trans double bond at position 4 of sphinganine bases in sphingolipids [1]. The preferred substrate is dihydroceramide, but the enzyme is also active with dihydroglucosylceramide [2]. Unlike EC 1.14.19.29, sphingolipid 8-desaturase, this enzyme does not contain an integral cytochrome b5 domain [4] and requires an external cytochrome b5 [3]. The product serves as an important signalling molecules in mammals and is required for spermatide differentiation [5].

[Orthologs]
- sphingolipid 4-desaturase/C4-monooxygenase (DEGS, K04712): human DEGS2, DEGS1; Arabidopsis DES-1-LIKE

[History]
- EC 1.14.19.17 created 2015

[References]
- Stoffel W et al. Metabolism of sphingosine bases. XVII. Stereospecificities in the introduction of the 4t-double bond into sphinganine yielding 4t-sphingenine (sphingosine). Hoppe Seylers Z Physiol Chem 352:1531-44 (1971) PMID:5140816
- Michel C et al. Characterization of ceramide synthesis. A dihydroceramide desaturase introduces the 4,5-trans-double bond of sphingosine at the level of dihydroceramide. J Biol Chem 272:22432-7 (1997) PMID:9312549
- Causeret C et al. Further characterization of rat dihydroceramide desaturase: tissue distribution,  subcellular localization, and substrate specificity. Lipids 35:1117-25 (2000) PMID:11104018
- Ternes P et al. Identification and characterization of a sphingolipid delta 4-desaturase family. J Biol Chem 277:25512-8 (2002) PMID:11937514
- Michaelson LV et al. Functional characterization of a higher plant sphingolipid Delta4-desaturase: defining the role of sphingosine and sphingosine-1-phosphate in Arabidopsis. Plant Physiol 149:487-98 (2009) PMID:18978071
